# Chorismate synthase (gene AROC, UniProt Q83GD5, HMDBP12953); also called CS, 5-enolpyruvylshikimate-3-phosphate phospholyase

Organism: Tropheryma whipplei str. Twist
EC: 4.2.3.5
Specific function: Catalyzes the anti-1,4-elimination of the C-3 phosphate and the C-6 proR hydrogen from 5-enolpyruvylshikimate-3-phosphate (EPSP) to yield chorismate, which is the branch point compound that serves as the starting substrate for the three terminal pathways of aromatic amino acid biosynthesis. This reaction introduces a second double bond into the aromatic ring system.
Domains: Chorismate_synt (PF01264)

## Associated metabolites
D-Erythrose

## Pathways
Biosynthesis of amino acids (map01230); Biosynthesis of secondary metabolites (map01110); chorismate biosynthesis; Phenylalanine, tyrosine and tryptophan biosynthesis (map00400)

## Gene Ontology
Biological process: cellular amino acid biosynthetic process; aromatic amino acid family biosynthetic process; chorismate biosynthetic process
Molecular function: chorismate synthase activity

## References
PMID 12902375